TYMS: pathway-derived functional interactions
Reactome functional interaction network. Organism: Homo sapiens.

- TYMS is acted on by [expression control] E2F1, TP53, USF1, USF2.